# MAD2L1 (mitotic arrest deficient 2 like 1)

Organism: Homo sapiens
Source: PhosphoSitePlus regulatory sites

Modified sites with a known effect (5):
- S170 phosphorylation: VPEKWEEsGPQFITN | domain HORMA | function: molecular association, regulation; protein conformation | process: cell cycle regulation | protein binding: Mad1 (disrupted) | PMID 12574116; 21041666
- S178 phosphorylation: GPQFITNsEEVRLRS | domain HORMA | function: molecular association, regulation | process: cell cycle regulation | protein binding: Mad1 (disrupted) | PMID 12574116
- S185 phosphorylation: SEEVRLRsFTTTIHK | domain HORMA | function: intracellular localization; protein conformation | PMID 21041666; 23454898
- T187 phosphorylation: EVRLRSFtTTIHKVN | domain HORMA | function: intracellular localization | PMID 23454898
- S195 phosphorylation: TTIHKVNsMVAYKIP | domain HORMA | function: molecular association, regulation; protein conformation; activity, inhibited | process: cell cycle regulation | protein binding: Mad1 (disrupted); CDC20 (disrupted) | note: MAD2L1 S195D mutant bound to Mad1 with lower affinity in vitro but higher in vivo, as compared to MAD2L1-wt | PMID 12574116; 21041666

Protein type: Cell cycle regulation
UniProt: Q13257
